Curated chemical-gene interactions, Comparative Toxicogenomics Database
Organism: Oryctolagus cuniculus

Interactions in context:
- Benzoic Acid inhibits the reaction [PIPOX protein results in increased metabolism of the compound] (PMID 9045710)
- PIPOX protein results in increased oxidation of the compound (PMID 9045710)

Compound: pipecolic acid (MeSH C031345)
